Essential role for autophagy in life span extension
Essential role for autophagy in life span extension. Frank Madeo, et al. J Clin Invest. 2015 Jan 2;125(1):85-93. PMC4382258, F2

Growth factor binding to IGFR and/or nutrient availability stimulates the TORC1 pathway, which in turn deactivates the pro-autophagic ULK1 complex and activates the autophagy inhibitory kinase S6K. Cellular energy resources are also detected by AMPK, which initiates pro-autophagic signaling when the AMP/ATP ratio rises. Recent data have underscored the importance of post-translational protein acetylation (Ac), which is controlled by HATs such as EP300, HDACs such as SIRT1, and levels of acetyl-CoA. In addition to epigenetic regulation via histone acetylation and methylation, transcription factors such as FOXO3A or TFEB also influence transcription of pro-autophagic genes (e.g., ATGs).

Candidate Homo sapiens genes, from OCR of the figure and alias matching: TSC2, TSC1, ULK1, TFEB
